# Odorant family 5
Organism: Homo sapiens
Source: GPCRdb, subfamily

Members (50):
1. OR5A1, OR5A2, OR5AC1, OR5AC2, OR5AK2, OR5AL1, OR5AN1, OR5AP2, OR5AR1, OR5AS1, OR5AU1, OR5B12, OR5B17, OR5B2, OR5B21, OR5B3, OR5C1, OR5D13, OR5D14, OR5D16, OR5D18, OR5F1, OR5G3, OR5H1, OR5H14, OR5H15, OR5H2, OR5H6, OR5H8, OR5I1, OR5J2, OR5K1, OR5K2, OR5K3, OR5K4, OR5L1, OR5L2, OR5M1, OR5M10, OR5M11, OR5M3, OR5M8, OR5M9, OR5P2, OR5P3, OR5T1, OR5T2, OR5T3, OR5V1, OR5W2